Organism: Escherichia coli
Category: Protein Pathway / Gene Regulatory; Cellular Response

Description:
The lysine carboxylase operon consists of cadB and cadA genes. This operon's transcription activation can be controlled by GadE-RcsB DNA binding transcriptional activator, GadX (GadX DNA-binding transcriptional dual regulator) , CadC (CadC DNA-binding transcriptional activator) or Lrp (Lrp transcriptional dual regulator) in unspecified binding site locations. This operon's transcription inactivation is controlled by H-NS (H-NS DNA-binding transcriptional dual regulator) binding to -32, -129, -175, -260 or -317 bp of the promoter site. This operon's transcription inactivation can also be controlled by ArcA-Phosphorylated DNA-binding transcriptional dual regulator binding to -179 bp of the promoter site.

Steps:
1. RNA polymerase sigma 70 (rpoC, rpoB, rpoA, rpoD) => RNA polymerase sigma 70 (rpoC, rpoB, rpoA, rpoD) (the change is not specified)
2. RNA polymerase sigma 70 (rpoC, rpoB, rpoA, rpoD) => Promoter + RNA polymerase sigma 70 (rpoC, rpoB, rpoA, rpoD)
3. Transcriptional activator CadC (cadC) => Transcriptional activator CadC (cadC) (the change is not specified)

Proteins:
Transcriptional activator CadC (cadC, P23890); DNA-directed RNA polymerase subunit beta (rpoB, P0A8V2); DNA-directed RNA polymerase subunit beta' (rpoC, P0A8T7); RNA polymerase, sigma 70 (sigma D) factor (rpoD, P00579); DNA-directed RNA polymerase subunit alpha (rpoA, P0A7Z4)

References:
PMID 2527331, PMID 7001435, PMID 24816374, PMID 7830562, PMID 19703467, PMID 14702398, PMID 14529615, PMID 9692215, PMID 21034467, PMID 20435136, PMID 16491024, PMID 3163049, PMID 14711822, PMID 21890697, PMID 1556086, PMID 8195083, PMID 8808945, PMID 6767681, PMID 9171439, PMID 9075621, PMID 9172436, PMID 21441513, PMID 8381784, PMID 7836317, PMID 8022268, PMID 18086202, PMID 1370290

Pathway: Operon: Lysine Decarboxylase IV (SMP0002266, PW002334)